MNXR133207: feruloyl esterase

Reaction: Methyl-sinapate + H2O = H(+) + (E)-sinapate + methanol
Mass and charge balanced.
Compounds:
- Methyl-sinapate (MNXM19325; chebi:194845), C12H14O5, charge 0, SMILES COC(=O)/C=C/C1=CC(OC)=C(O)C(OC)=C1
- H2O (WATER; mnx:WATER), H2O, charge 0, SMILES [H]O[H]
- H(+) (MNXM1; mnx:PROTON), H, charge 1, SMILES [H+]
- (E)-sinapate (MNXM726760; chebi:30023), C11H11O5, charge -1, SMILES COC1=CC(/C=C/C(=O)[O-])=CC(OC)=C1O
- methanol (MNXM729799; chebi:17790), CH4O, charge 0, SMILES [H]OC([H])([H])[H]
EC numbers: 3.1.1.73 (feruloyl esterase)

The same reaction in each source database:
- SABIO-RK 7121: H2O + Methyl sinapate = Methanol + Sinapate
